EC 2.7.7.5: sulfate adenylyltransferase (ADP)

Other names: adenosine diphosphate sulfurylase; ADP-sulfurylase
Class: Transferases (EC 2.-.-.-) > Transferring phosphorus-containing groups (EC 2.7.-.-) > Nucleotidyltransferases (EC 2.7.7.-)
Reaction catalysed:
- sulfate + ADP + H(+) = adenosine 5'-phosphosulfate + phosphate
Rhea reactions: sulfate + ADP + H(+) = adenosine 5'-phosphosulfate + phosphate (RHEA:16529)
Cofactors recorded on its proteins: a divalent metal cation (3)

Swiss-Prot proteins (4 in 3 organisms):
- Arabidopsis thaliana (Mouse-ear cress): HINT4 (Q84VV6)
- Kluyveromyces lactis (strain ATCC 8585 / CBS 2359 / DSM 70799 / NBRC 1267 / NRRL Y-1140 / WM37) (Yeast) (Candida sphaerica): APA2 (P49348)
- Saccharomyces cerevisiae (strain ATCC 204508 / S288c) (Baker's yeast): APA1 (P16550), APA2 (P22108)
